Increase, Oxidative Stress leads to Lipid Peroxidation
Key event relationship 3310, AOP-Wiki
Upstream event: Increase, Oxidative Stress
Downstream event: Lipid Peroxidation

Part of:
- CYP2E1 activation and formation of protein adducts leading to neurodegeneration (AOP 260)

Description:
Lipid peroxidation is a following event after oxidative stress. During oxidative stress the level of ROS is rising, which increases the concentration of free radical species. These highly unstable free radicals can easily react with macromolecules such as lipids. The brain has a high level of PUFAs and neuronal cells are known to be relatively unable to neutralize free radicals. Together with the knowledge that free radicals mainly attack PUFAs make neuron cells vulnerable for lipid peroxidation. The reaction between free radicals and PUFAs leads to the formation of highly reactive electrophilic aldehydes, such as MDA and HNE. Lipid peroxidation can be described by 5 steps. The initiation of the free radical, production of peroxyl radical, self-perpetuating chain reaction (leading to several by-products), termination by which radicals form stable products and finally termination, where reaction between radicals and antioxidants (vitamin C and E) give rise to non-radical products and unreactive radicals.

Weight of evidence:
Many recent reviews describes how ROS can react with PUFAs in cell membranes, also schematic representations of moleculaire reactions are known. Examples of earlier research done showed that inducement of antioxidants decreases the level of lipid peroxidation. Devasagayam et al. showed that increased concentration of caffeine, glutathione and ascorbic acid ihibited lipid peroxidation by reducing ROS formation. Measurements were performed in rat microsomes where TBARS (known as MDA equivalent) and LOOH (product of lipid peroxidation) were used as markers. Leuter et al. showed that there was a correleation between an increased concentration of ROS and lipid peroxidation. Leuter et al. performed the study in the brain of rats which where aging overtime. Finally, in a more recent study, resveratrol was used to measure the TBARS level at various concentration. Resveratrol is known to act as an antioxidant in vitro. Nosál et al. showed that a higher concentration of resveratrol leads to a lower level of TBARS, which indirectly showes that a lower concentration of ROS leads to less lipid peroxidation

Biological plausibility:
The link between ROS and lipid peroxidation is biological plausible.

Uncertainties and inconsistencies:
Lipid peroxidation is a general description, the link with ROS is well known but literature also describes the possibility that lipid peroxidation can cause oxidative stress. The product HNE of lipid peroxidation can form protein adducts which can lead to cell damage.

References:
Reed, T. T. Lipid peroxidation and neurodegenerative disease. Free Radical Biology and Medicine 51, 1302–1319 (2011).
Sultana, R., Perluigi, M. & Butterfield, D. A. Lipid peroxidation triggers neurodegeneration: A redox proteomics view into the Alzheimer disease brain. Free Radical Biology and Medicine 62, 157–169 (2013).
Hernández, J. A., López-Sánchez, R. C. & Rendón-Ramírez, A. Lipids and Oxidative Stress Associated with Ethanol-Induced Neurological Damage. Oxidative Medicine and Cellular Longevity 2016, (2016).
Devasagayam, T. P. A., Kamat, J. P., Mohan, H. & Kesavan, P. C. Caffeine as an antioxidant: Inhibition of lipid peroxidation induced by reactive oxygen species. Biochim. Biophys. Acta - Biomembr. 1282, 63–70 (1996).
Leutner, S., Eckert, A. & Müller, W. E. ROS generation, lipid peroxidation and antioxidant enzyme activities in the aging brain. J. Neural Transm. 108, 955–967 (2001).
Nosáľ, R. et al. On the molecular pharmacology of Resveratrol on oxidative burst inhibition in professional phagocytes. Oxid. Med. Cell. Longev. 2014, (2014).
Ayala, A., Muñoz, M. F. & Argüelles, S. Lipid peroxidation: Production, metabolism, and signaling mechanisms of malondialdehyde and 4-hydroxy-2-nonenal. Oxidative Medicine and Cellular Longevity 2014, (2014).
Reed, T. T. Lipid peroxidation and neurodegenerative disease. Free Radical Biology and Medicine 51, 1302–1319 (2011)